# Drug metabolism - other enzymes
KEGG reference pathway map00983
Class: Metabolism > Xenobiotics biodegradation and metabolism

Reactions:
Capecitabine (JAN/USP/INN) => 5'-Deoxy-5-fluorocytidine. Reaction R08220: Capecitabine + H2O <=> 5'-Deoxy-5-fluorocytidine + 1-Pentanol + CO2 [EC 3.1.1.1]. Catalysed by carboxylesterase 1 (CES1, K01044); carboxylesterase 2 (CES2, K03927). Genes: human CES1, CES2.
5'-Deoxy-5-fluorocytidine => Doxifluridine (JP19/INN). Reaction R08221: 5'-Deoxy-5-fluorocytidine + H2O <=> 5'-Deoxy-5-fluorouridine + Ammonia [EC 3.5.4.5]. Catalysed by cytidine deaminase (cdd, CDA, K01489); cytidine deaminase (CDADC1, K28865). Genes: human CDA, CDADC1; budding yeast CDD1; Arabidopsis CDA1, AT4G29570, AT4G29600, AT4G29610, AT4G29620, AT4G29630, AT4G29640; E. coli cdd.
Doxifluridine (JP19/INN) => Fluorouracil (JP19/USP/INN). Reaction R08222: 5'-Deoxy-5-fluorouridine + Orthophosphate <=> 5-FU + 5-Deoxyribose-1-phosphate [EC 2.4.2.4]. Catalysed by thymidine phosphorylase (deoA, TYMP, K00758). Genes: human TYMP; E. coli deoA.
Fluorouracil (JP19/USP/INN) => 5,6-Dihydro-5-fluorouracil. Reaction R08226: 5-FU + NADPH + H+ <=> 5,6-Dihydro-5-fluorouracil + NADP+ [EC 1.3.1.2]. Catalysed by dihydropyrimidine dehydrogenase (NADP+) (DPYD, K00207). Genes: human DPYD; Arabidopsis PYD1.
5,6-Dihydro-5-fluorouracil => alpha-Fluoro-beta-ureidopropionic acid. Reaction R08227: 5,6-Dihydro-5-fluorouracil + H2O <=> alpha-Fluoro-beta-ureidopropionic acid [EC 3.5.2.2]. Catalysed by dihydropyrimidinase (DPYS, dht, K01464). Genes: human DPYS; Arabidopsis PYD2; E. coli hyuA.
alpha-Fluoro-beta-ureidopropionic acid => alpha-Fluoro-beta-alanine. Reaction R08228: alpha-Fluoro-beta-ureidopropionic acid + H2O <=> alpha-Fluoro-beta-alanine + CO2 + Ammonia [EC 3.5.1.6]. Catalysed by beta-ureidopropionase (UPB1, pydC, K01431). Genes: human UPB1; Arabidopsis BETA-UP.
Fluorouracil (JP19/USP/INN) <=> 5-Fluorouridine. Reaction R08229: 5-FU + alpha-D-Ribose 1-phosphate <=> 5-Fluorouridine + Orthophosphate [EC 2.4.2.3]. Catalysed by uridine phosphorylase (udp, UPP, K00757). Genes: human UPP2, UPP1; E. coli udp.
5-Fluorouridine => 5-Fluorouridine monophosphate. Reaction R08232: 5-Fluorouridine + ATP <=> 5-Fluorouridine monophosphate + ADP [EC 2.7.1.48]. Catalysed by uridine kinase (udk, UCK, K00876). Genes: human UCKL1, UCK2, UCK1; budding yeast DAS2, URK1; Arabidopsis AT1G26190, UKL3, AT1G73980, UKL2, UKL5, UKL4, UK/UPRT1; E. coli udk.
5-Fluorouridine monophosphate => 5-Fluorouridine diphosphate. Reaction R11891: ATP + 5-Fluorouridine monophosphate <=> ADP + 5-Fluorouridine diphosphate [EC 2.7.4.14]. Catalysed by UMP-CMP kinase (CMPK1, UMPK, K13800). Genes: human CMPK1; budding yeast URA6; Arabidopsis AT3G60180, AT4G25280, PYR6.
5-Fluorouridine diphosphate => 5-Fluorodeoxyuridine diphosphate. Reaction R11893: 5-Fluorodeoxyuridine diphosphate + Thioredoxin disulfide + H2O <=> 5-Fluorouridine diphosphate + Thioredoxin [EC 1.17.4.1]. Catalysed by ribonucleoside-diphosphate reductase subunit M1 (RRM1, K10807); ribonucleoside-diphosphate reductase subunit M2 (RRM2, K10808). Genes: human RRM1, RRM2B, RRM2; budding yeast RNR1, RNR3, RNR4, RNR2; Arabidopsis RNR1, RNR2A, TSO2.
5-Fluorodeoxyuridine diphosphate => 5-Fluorodeoxyuridine triphosphate. Reaction R11895: ATP + 5-Fluorodeoxyuridine diphosphate <=> ADP + 5-Fluorodeoxyuridine triphosphate [EC 2.7.4.6]. Catalysed by nucleoside-diphosphate kinase (ndk, NME, K00940). Genes: human NME6, NME7, NME1, NME2, NME3, NME4, NME1-NME2, NME5; budding yeast YNK1; Arabidopsis NDPK1, NDPK3, AT4G23900, NDPK2; E. coli ndk.
5-Fluorodeoxyuridine triphosphate => 5-Fluorodeoxyuridine monophosphate. Reaction R11896: 5-Fluorodeoxyuridine triphosphate + H2O <=> 5-Fluorodeoxyuridine monophosphate + Diphosphate [EC 3.6.1.23]. Catalysed by dUTP diphosphatase (dut, DUT, K01520). Genes: human DUT; budding yeast DUT1; Arabidopsis DUT1; E. coli dut.
5-Fluorodeoxyuridine monophosphate => 5-Fluorodeoxyuridine diphosphate. Reaction R11892: ATP + 5-Fluorodeoxyuridine monophosphate <=> ADP + 5-Fluorodeoxyuridine diphosphate [EC 2.7.4.14]. Catalysed by UMP-CMP kinase (CMPK1, UMPK, K13800). Genes: human CMPK1; budding yeast URA6; Arabidopsis AT3G60180, AT4G25280, PYR6.
5-Fluorouridine diphosphate => 5-Fluorouridine triphosphate. Reaction R11894: ATP + 5-Fluorouridine diphosphate <=> ADP + 5-Fluorouridine triphosphate [EC 2.7.4.6]. Catalysed by nucleoside-diphosphate kinase (ndk, NME, K00940). Genes: human NME6, NME7, NME1, NME2, NME3, NME4, NME1-NME2, NME5; budding yeast YNK1; Arabidopsis NDPK1, NDPK3, AT4G23900, NDPK2; E. coli ndk.
Fluorouracil (JP19/USP/INN) <=> Floxuridine (USP/INN). Reaction R08230: 5-FU + 2-Deoxy-D-ribose 1-phosphate <=> 5-Fluorodeoxyuridine + Orthophosphate [EC 2.4.2.4]. Catalysed by thymidine phosphorylase (deoA, TYMP, K00758). Genes: human TYMP; E. coli deoA.
Floxuridine (USP/INN) => 5-Fluorodeoxyuridine monophosphate. Reaction R08233: 5-Fluorodeoxyuridine + ATP <=> 5-Fluorodeoxyuridine monophosphate + ADP [EC 2.7.1.21]. Catalysed by thymidine kinase (tdk, TK, K00857). Genes: human TK1, TK2; Arabidopsis TK1a, TK1b; E. coli tdk.
Fluorouracil (JP19/USP/INN) => 5-Fluorouridine monophosphate. Reaction R08231: 5-FU + 5-Phospho-alpha-D-ribose 1-diphosphate <=> 5-Fluorouridine monophosphate + Diphosphate [EC 2.4.2.10]. Catalysed by uridine monophosphate synthetase (UMPS, K13421). Genes: human UMPS; Arabidopsis AT3G54470.
Tegafur (JP19/USAN/INN) => Fluorouracil (JP19/USP/INN). Reaction R08225: Tegafur + [Reduced NADPH---hemoprotein reductase] + Oxygen <=> 5-FU + Succinic aldehyde + [Oxidized NADPH---hemoprotein reductase] + H2O [EC 1.14.14.-]. Catalysed by cytochrome P450 family 2 subfamily A6 (CYP2A6, K17683). Genes: human CYP2A6, CYP2A7.
Azathioprine => 1-Methyl-4-nitroimidazole + 6-Mercaptopurine. Reaction R08234: Azathioprine <=> 6-Mercaptopurine + 1-Methyl-4-nitroimidazole. Non-enzymatic.
Mercaptopurine (INN) => 6-Thiourate. Reaction R08235: 6-Mercaptopurine + 2 H2O + 2 Oxygen <=> 6-Thiourate + 2 Hydrogen peroxide [EC 1.17.3.2]. Catalysed by xanthine dehydrogenase/oxidase (XDH, K00106). Genes: human XDH; Arabidopsis XDH1, XDH2.
Mercaptopurine (INN) => 6-Methylmercaptopurine. Reaction R08236: 6-Mercaptopurine + S-Adenosyl-L-methionine <=> 6-Methylmercaptopurine + S-Adenosyl-L-homocysteine [EC 2.1.1.67]. Catalysed by thiopurine S-methyltransferase (TPMT, tpmT, K00569). Genes: human TPMT.
6-Methylmercaptopurine => 6-Methylthiopurine 5'-monophosphate ribonucleotide. Reaction R08238: 6-Methylmercaptopurine + 5-Phospho-alpha-D-ribose 1-diphosphate <=> 6-Methylthiopurine 5'-monophosphate ribonucleotide + Diphosphate [EC 2.4.2.8]. Catalysed by hypoxanthine phosphoribosyltransferase (hprT, hpt, K00760). Genes: human HPRT1; Arabidopsis HGPT; E. coli hpt.
Mercaptopurine (INN) => 6-Thioinosine-5'-monophosphate. Reaction R08237: 6-Mercaptopurine + 5-Phospho-alpha-D-ribose 1-diphosphate <=> 6-Thioinosine-5'-monophosphate + Diphosphate [EC 2.4.2.8]. Catalysed by hypoxanthine phosphoribosyltransferase (hprT, hpt, K00760). Genes: human HPRT1; Arabidopsis HGPT; E. coli hpt.
6-Thioinosine-5'-monophosphate => 6-Methylthiopurine 5'-monophosphate ribonucleotide. Reaction R08239: 6-Thioinosine-5'-monophosphate + S-Adenosyl-L-methionine <=> 6-Methylthiopurine 5'-monophosphate ribonucleotide + S-Adenosyl-L-homocysteine [EC 2.1.1.67]. Catalysed by thiopurine S-methyltransferase (TPMT, tpmT, K00569). Genes: human TPMT.
6-Thioinosine-5'-monophosphate => 6-Thioxanthine 5'-monophosphate. Reaction R08240: 6-Thioinosine-5'-monophosphate + NAD+ + H2O <=> 6-Thioxanthine 5'-monophosphate + NADH + H+ [EC 1.1.1.205]. Catalysed by IMP dehydrogenase (IMPDH, guaB, K00088). Genes: human IMPDH1, IMPDH2; budding yeast IMD2, IMD3, IMD4; Arabidopsis AT1G16350, AT1G79470; E. coli guaB.
6-Thioxanthine 5'-monophosphate => 6-Thioguanosine monophosphate. Reaction R08244: 6-Thioxanthine 5'-monophosphate + ATP + L-Glutamine + H2O <=> 6-Thioguanosine monophosphate + AMP + Diphosphate + L-Glutamate [EC 6.3.5.2]. Catalysed by GMP synthase (glutamine-hydrolysing) (guaA, GMPS, K01951). Genes: human GMPS; budding yeast GUA1; Arabidopsis AT1G63660; E. coli guaA.
6-Thioguanosine monophosphate => 6-Methylthioguanosine monophosphate. Reaction R08246: 6-Thioguanosine monophosphate + S-Adenosyl-L-methionine <=> 6-Methylthioguanosine monophosphate + S-Adenosyl-L-homocysteine [EC 2.1.1.67]. Catalysed by thiopurine S-methyltransferase (TPMT, tpmT, K00569). Genes: human TPMT.
6-Thioinosine-5'-monophosphate => 6-Mercaptopurine ribonucleoside 5'-diphosphate. Reaction R08241: 6-Thioinosine-5'-monophosphate + ATP <=> 6-Mercaptopurine ribonucleoside 5'-diphosphate + ADP [EC 2.7.4.-].
6-Mercaptopurine ribonucleoside 5'-diphosphate => 6-Mercaptopurine ribonucleoside triphosphate. Reaction R08242: 6-Mercaptopurine ribonucleoside 5'-diphosphate + ATP <=> 6-Mercaptopurine ribonucleoside triphosphate + ADP [EC 2.7.4.-].
6-Mercaptopurine ribonucleoside triphosphate => 6-Thioinosine-5'-monophosphate. Reaction R08243: 6-Mercaptopurine ribonucleoside triphosphate + H2O <=> 6-Thioinosine-5'-monophosphate + Diphosphate [EC 3.6.1.66]. Catalysed by XTP/dITP diphosphohydrolase (rdgB, ITPA, K01519). Genes: human ITPA; budding yeast HAM1; Arabidopsis AT4G13720; E. coli rdgB.
Tioguanine (INN) => 6-Thioguanosine monophosphate. Reaction R08245: Thioguanine + 5-Phospho-alpha-D-ribose 1-diphosphate <=> 6-Thioguanosine monophosphate + Diphosphate [EC 2.4.2.8]. Catalysed by hypoxanthine phosphoribosyltransferase (hprT, hpt, K00760). Genes: human HPRT1; Arabidopsis HGPT; E. coli hpt.
Isoniazid (JP19/USP/INN) => N-Acetylisoniazid. Reaction R08248: Acetyl-CoA + Isoniazid <=> CoA + N-Acetylisoniazid [EC 2.3.1.5]. Catalysed by arylamine N-acetyltransferase (nat, K00622). Genes: human NAT2, NAT1.
N-Acetylisoniazid => Isonicotinic acid + Acetylhydrazine. Reaction R08249: N-Acetylisoniazid + H2O <=> Acetylhydrazine + Isonicotinic acid [EC 3.1.1.1, 3.5.1.-]. Catalysed by carboxylesterase 1 (CES1, K01044). Genes: human CES1.
Acetylhydrazine => N,N'-Diacetylhydrazine. Reaction R08250: Acetyl-CoA + Acetylhydrazine <=> CoA + N,N'-Diacetylhydrazine [EC 2.3.1.5]. Catalysed by arylamine N-acetyltransferase (nat, K00622). Genes: human NAT2, NAT1.
Links Acetylhydrazine and Hydrazine. Reaction R11903: Acetylhydrazine + H2O <=> Hydrazine + Acetate [EC 3.5.1.-].
Hydrazine => Acetylhydrazine. Reaction R11902: Acetyl-CoA + Hydrazine <=> CoA + Acetylhydrazine [EC 2.3.1.5]. Catalysed by arylamine N-acetyltransferase (nat, K00622). Genes: human NAT2, NAT1.
Acetylhydrazine => Hepatotoxins. Reaction R11904: Acetylhydrazine + NADPH + H+ + Oxygen <=> Hepatotoxins + NADP+ + H2O [EC 1.14.14.-]. Catalysed by cytochrome P450 family 2 subfamily E1 (CYP2E1, K07415). Genes: human CYP2E1.
Hepatotoxins => R-S-Glutathione. Reaction R11905: Hepatotoxins + Glutathione <=> R-S-Glutathione [EC 2.5.1.18]. Catalysed by glutathione S-transferase (GST, gst, K00799); glutathione S-transferase P (GSTP, K23790). Genes: human GSTO2, GSTA5, GSTT4, GSTA1, GSTA2, GSTA3, GSTA4, GSTM1, GSTM2, GSTM3, GSTM4, GSTM5, GSTP1, GSTT1, GSTT2, MGST1, MGST2, MGST3, GSTT2B, GSTO1; budding yeast GTT1, URE2; Arabidopsis GSTF7, GSTF6, GSTF5, GSTF4, GSTU18, ERD9, GSTU24, GSTU25, GSTU26, GSTU13, GSTU14, GSTF14, GSTU28, GSTU15, GSTU16, AT1G65820, GSTU12, GSTU11, GSTU10, GSTU23, GSTU22, GSTU21, GSTU20, GSTU19, GSTF3, GSTU7, GSTU6, GSTU5, GSTU4, GSTU3, GSTU2, GSTU1, GSTF9, GSTF10, GSTF8, GSTF11, GSTU8, GSTU27, GSTL2, ATGSTF13, GSTF2, GSTL1, GSTL3, GSTF12, GSTT1, GSTT3, GSTT2, GSTU9; E. coli gstB, gstA, yfcF.
Isonicotinic acid => Isonicotinylglycine. Reaction R08252: Isonicotinic acid + Glycine <=> Isonicotinylglycine.
Isoniazid (JP19/USP/INN) => Hydrazine + Isonicotinic acid. Reaction R08251: Isoniazid + H2O <=> Isonicotinic acid + Hydrazine [EC 3.1.1.1, 3.5.1.-]. Catalysed by carboxylesterase 1 (CES1, K01044). Genes: human CES1.
Isoniazid => Isoniazid pyruvate. Reaction R08253: Isoniazid + Pyruvate <=> Isoniazid pyruvate + H2O.
Isoniazid => Isoniazid alpha-ketoglutaric acid. Reaction R08254: Isoniazid + 2-Oxoglutarate <=> Isoniazid alpha-ketoglutaric acid + H2O.
Irinotecan (INN) => SN-38. Reaction R08255: Irinotecan + H2O <=> SN-38 + 1,4'-Bipiperidine-1'-carboxylic acid [EC 3.1.1.1]. Catalysed by carboxylesterase 1 (CES1, K01044); carboxylesterase 2 (CES2, K03927). Genes: human CES1, CES2.
SN-38 => SN38 glucuronide. Reaction R08259: SN-38 + UDP-glucuronate <=> SN38 glucuronide + UDP [EC 2.4.1.17]. Catalysed by glucuronosyltransferase (UGT, K00699). Genes: human UGT2B11, UGT2A1, UGT2B28, UGT1A10, UGT1A8, UGT1A7, UGT1A6, UGT1A5, UGT1A9, UGT1A4, UGT1A1, UGT1A3, UGT2A2, UGT2B4, UGT2B7, UGT2B10, UGT2B15, UGT2B17, UGT2A3.
SN38 glucuronide => SN-38. Reaction R08260: SN38 glucuronide + H2O <=> SN-38 + D-Glucuronate [EC 3.2.1.31]. Catalysed by beta-glucuronidase (uidA, GUSB, K01195). Genes: human GUSB; E. coli uidA.
Reaction R08256: Irinotecan <=> APC [EC 1.14.14.-]. Catalysed by cytochrome P450 family 3 subfamily A4 (CYP3A4, K17689). Genes: human CYP3A4.
Irinotecan => NPC. Reaction R08257: Irinotecan + 2 [Reduced NADPH---hemoprotein reductase] + 2 Oxygen <=> NPC + Glutaral + 2 [Oxidized NADPH---hemoprotein reductase] + 2 H2O [EC 1.14.14.-]. Catalysed by cytochrome P450 family 3 subfamily A4 (CYP3A4, K17689). Genes: human CYP3A4.
NPC => SN-38. Reaction R08258: NPC + H2O <=> SN-38 + 4-Amino-1-piperidinecarboxylic acid [EC 3.1.1.1]. Catalysed by carboxylesterase 1 (CES1, K01044); carboxylesterase 2 (CES2, K03927). Genes: human CES1, CES2.
Reaction R11890: Carmofur <=> 5-FU.
Isoniazid (JP19/USP/INN) => Isonicotinoyl radical. Reaction R11906: Isoniazid + Hydrogen peroxide <=> Isonicotinoyl radical + Diimine + 2 H2O [EC 1.11.1.21, 1.11.2.2]. Catalysed by catalase-peroxidase (katG, K03782); myeloperoxidase (MPO, K10789). Genes: human MPO; E. coli katG.
Reaction R11907: Isonicotinoyl radical + NAD+ <=> Isonicotinoyl-NAD adduct. Non-enzymatic.
Reaction R11909: Isonicotinoyl radical + NADP+ <=> Isonicotinoyl-NADP adduct. Non-enzymatic.

Other compounds on the map:
NAD+ (C00003)
NADP+ (C00006)
Fluoroacetate (C06108)
Thioguanine (C07648)
5-Fluorodeoxyuridine (C11736)
Capecitabine (C12650)
Tegafur (C12673)
5'-Deoxy-5-fluorouridine (C12739)
Isonicotinoyl-NAD adduct (C21759)
Isonicotinoyl-NADP adduct (C21760)

References:
Kato R and Kamatari T (eds). [Drug Metabolism] (In Japanese) Tokyo Kagaku Dojin (2000)
Al Hadithy AF et al. Thiopurines in inflammatory bowel disease: pharmacogenetics, therapeutic drug monitoring and clinical recommendations. Dig Liver Dis 37:282-97 (2005) doi:10.1016/j.dld.2004.09.029
Gearry RB and Barclay ML. Azathioprine and 6-mercaptopurine pharmacogenetics and metabolite monitoring in inflammatory bowel disease. J Gastroenterol Hepatol 20:1149-57 (2005) doi:10.1111/j.1440-1746.2005.03832.x
Gilissen LP et al. Pancytopenia due to high 6-methylmercaptopurine levels in a 6-mercaptopurine treated patient with Crohn's disease. Dig Liver Dis 39:182-6 (2007) doi:10.1016/j.dld.2006.05.026
Fischel JL et al. Lack of contribution of dihydrofluorouracil and alpha-fluoro-beta-alanine to the cytotoxicity of 5'-deoxy-5-fluorouridine on human keratinocytes. Anticancer Drugs 15:969-74 (2004) doi:10.1097/00001813-200411000-00006
Shimma N et al. The design and synthesis of a new tumor-selective fluoropyrimidine carbamate, capecitabine. Bioorg Med Chem 8:1697-706 (2000) doi:10.1016/S0968-0896(00)00087-0
Chung YL et al. Noninvasive measurements of capecitabine metabolism in bladder tumors overexpressing thymidine phosphorylase by fluorine-19 magnetic resonance spectroscopy. Clin Cancer Res 10:3863-70 (2004) doi:10.1158/1078-0432.CCR-03-0237
Mathijssen RH et al. Clinical pharmacokinetics and metabolism of irinotecan (CPT-11). Clin Cancer Res 7:2182-94 (2001)
Kita T et al. N-Acetyltransferase2 genotype correlated with isoniazid acetylation in Japanese tuberculous patients. Biol Pharm Bull 24:544-9 (2001) doi:10.1248/bpb.24.544
Miura K et al. 5-fu metabolism in cancer and orally-administrable 5-fu drugs. Cancers (Basel) 2:1717-30 (2010) doi:10.3390/cancers2031717
Wang P et al. Isoniazid metabolism and hepatotoxicity. Acta Pharm Sin B 6:384-392 (2016) doi:10.1016/j.apsb.2016.07.014
Klein DJ et al. PharmGKB summary: isoniazid pathway, pharmacokinetics. Pharmacogenet Genomics 26:436-44 (2016) doi:10.1097/FPC.0000000000000232
Yamada S et al. Genetic variation in carboxylesterase genes and susceptibility to isoniazid-induced hepatotoxicity. Pharmacogenomics J 10:524-36 (2010) doi:10.1038/tpj.2010.5
Vlasits J et al. Mechanisms of catalase activity of heme peroxidases. Arch Biochem Biophys 500:74-81 (2010) doi:10.1016/j.abb.2010.04.018
Khan SR et al. Metabolism of isoniazid by neutrophil myeloperoxidase leads to isoniazid-NAD(+) adduct formation: A comparison of the reactivity of isoniazid with its known human metabolites. Biochem Pharmacol 106:46-55 (2016) doi:10.1016/j.bcp.2016.02.003
Forbes LV et al. Isoniazid as a substrate and inhibitor of myeloperoxidase: identification of amine adducts and the influence of superoxide dismutase on their formation. Biochem Pharmacol 84:949-60 (2012) doi:10.1016/j.bcp.2012.07.020
Nguyen M et al. Mn(III) pyrophosphate as an efficient tool for studying the mode of action of isoniazid on the InhA protein of Mycobacterium tuberculosis. Antimicrob Agents Chemother 46:2137-44 (2002) doi:10.1128/AAC.46.7.2137-2144.2002
Rozwarski DA et al. Modification of the NADH of the isoniazid target (InhA) from Mycobacterium tuberculosis. Science 279:98-102 (1998) PMID:9417034
Argyrou A et al. New insight into the mechanism of action of and resistance to isoniazid: interaction of Mycobacterium tuberculosis enoyl-ACP reductase with INH-NADP. J Am Chem Soc 129:9582-3 (2007) doi:10.1021/ja073160k
PubMed ids linked to this entry: 10976516, 11379777, 11489791, 12069966, 15173095, 15514566, 15788214, 16048561, 16880012, 17636923, 20195289, 20434429, 22846601, 24281184, 26867495, 27232112, 27709007, 9417034
